Kinetic measurements of one enzymatic reaction
Spinacia oleracea: fructose-bisphosphatase (EC 3.1.3.11), P14766. Source: Molecular characterization and resistance to hydrogen peroxide of two fructose-1,6-bisphosphatases from Synechococcus PCC 7942 (PMID 8837735).
  forward direction; cofactor Mg2+; concentration(Mg2+) 0.01 M, Km(beta-D-Fructose 1,6-bisphosphate) 2.5e-06 M, concentration(beta-D-Fructose 1,6-bisphosphate) 0 to 0.001 M
  forward direction; inhibited by AMP; cofactor Mg2+; rate law Inhibition; concentration(Mg2+) 0.01 M, Ki(AMP) 0.0024 M, concentration(beta-D-Fructose 1,6-bisphosphate) 0.0001 M
  forward direction; inhibited by Fructose 2,6-bisphosphate; cofactor Mg2+; rate law Inhibition; concentration(beta-D-Fructose 1,6-bisphosphate) 0.0001 M, concentration(Mg2+) 0.01 M, Ki(Fructose 2,6-bisphosphate) 6e-07 M
Spinacia oleracea: fructose-bisphosphatase (EC 3.1.3.11), P22418. Source: Molecular characterization and resistance to hydrogen peroxide of two fructose-1,6-bisphosphatases from Synechococcus PCC 7942 (PMID 8837735).
  forward direction; cofactor Mg2+; Km(beta-D-Fructose 1,6-bisphosphate) 3.3e-05 M, concentration(Mg2+) 0.01 M, concentration(beta-D-Fructose 1,6-bisphosphate) 0 to 0.001 M
Synechococcus elongatus: fructose-bisphosphatase (EC 3.1.3.11), Synpcc7942_0505 (Q31QY2). Source: Molecular characterization and resistance to hydrogen peroxide of two fructose-1,6-bisphosphatases from Synechococcus PCC 7942 (PMID 8837735).
  forward direction; cofactor Mg2+; rate law Michaelis-Menten; Km(beta-D-Fructose 1,6-bisphosphate) 5.2e-05 ± 4.5e-06 M, concentration(Mg2+) 0.01 M, concentration(beta-D-Fructose 1,6-bisphosphate) 0 to 0.001 M
  forward direction; inhibited by AMP; cofactor Mg2+; rate law Inhibition; Ki(AMP) 0.00026 ± 0.00022 M, concentration(beta-D-Fructose 1,6-bisphosphate) 0.0001 M, concentration(Mg2+) 0.01 M
  forward direction; cofactor Mg2+
Synechococcus elongatus: fructose-bisphosphatase (EC 3.1.3.11), fbp (Q59943). Source: Molecular characterization and resistance to hydrogen peroxide of two fructose-1,6-bisphosphatases from Synechococcus PCC 7942 (PMID 8837735).
  forward direction; cofactor Mg2+; rate law Michaelis-Menten; recombinant; concentration(beta-D-Fructose 1,6-bisphosphate) 0 to 0.001 M, Km(beta-D-Fructose 1,6-bisphosphate) 2.5e-05 ± 1.5e-06 M, concentration(Mg2+) 0.01 M
  forward direction; cofactor Mg2+

Reaction: beta-D-Fructose 1,6-bisphosphate + H2O <-> beta-D-Fructose 6-phosphate + Phosphate (SABIO-RK)